Hypothetical model showing the role of OAT in IPF pathogenesis
Role of lung ornithine aminotransferase in idiopathic pulmonary fibrosis: regulation of mitochondrial ROS generation and TGF-β1 activity. Jong-Uk Lee, et al. Exp Mol Med. 2024 Feb;56(2). PMC10907606, F8

Increased expression of OAT activates the proline metabolism pathway and increases the level of PRODH, which generates reactive oxygen species (ROS). The increased ROS levels activate TGF-β1, stimulate fibrotic responses, such as fibroblast proliferation, and modulates ECM production

Possible Homo sapiens genes, matched automatically to the figure's text: OAT, PRODH, SMAD2, SMAD4, SMAD3
